MNXR153146: CDP-Diacylglycerol pyrophostatase (n-C14:0)

Reaction: CMP (MNXM1103302) + dimyristoyl phosphatidic acid (MNXM737414) = CDP-1,2-ditetradecanoylglycerol (MNXM736328) + H2O (WATER)
Mass and charge balanced.
Compounds:
- CMP (MNXM1103302; chebi:60377), C9H12N3O8P, charge -2, SMILES NC1=NC(=O)N([C@@H]2O[C@H](COP(=O)([O-])[O-])[C@@H](O)[C@H]2O)C=C1
- dimyristoyl phosphatidic acid (MNXM737414; chebi:62085), C31H61O8P, charge 0, SMILES CCCCCCCCCCCCCC(=O)OCC(COP(=O)(O)O)OC(=O)CCCCCCCCCCCCC
- CDP-1,2-ditetradecanoylglycerol (MNXM736328; biggM:cdpdtdecg), C40H71N3O15P2, charge -2, SMILES CCCCCCCCCCCCCC(=O)OCC(COP(=O)([O-])OP(=O)([O-])OCC1OC(N2C=CC(N)=NC2=O)C(O)C1O)OC(=O)CCCCCCCCCCCCC
- H2O (WATER; mnx:WATER), H2O, charge 0, SMILES [H]O[H]
EC numbers: 3.6.1.26 (CDP-diacylglycerol diphosphatase)

The same reaction in each source database:
- BiGG CDAPPA140 (CDP-Diacylglycerol pyrophostatase (n-C14:0)): CMP C9H12N3O8P + 2 H+ + 1,2-ditetradecanoyl-sn-glycerol 3-phosphate = CDP-1,2-ditetradecanoylglycerol + H2O H2O
- VMH CDAPPA140: Water + CDP-1,2-ditetradecanoylglycerol => 2 h + CMP + 1,2-ditetradecanoyl-sn-glycerol 3-phosphate
